BMS225975
Mus musculus, Comparative Toxicogenomics Database, MeSH C487933

BMS225975 results in decreased farnesylation of protein:
- Dnaja1 (PMID 22028818)
- Hras (PMID 18230616)
